A compound

Properties:
* Formula: C19H21N
* Exact mass: 263.1674
* Mol weight: 263.38

Name of this compound: Protriptyline
KEGG compound C07408

Comment:
* Same as: D08447

Cross-references:
* CAS: 438-60-8
* PubChem: 9612
* NIKKAJI: J5.739H
